3-methylbenzylalcohol (cpd04454) in ModelSEED biochemistry

formula C8H10O, charge 0, mass 122.0; SMILES Cc1cccc(CO)c1; InChIKey JJCKHVUTVOPLBV-UHFFFAOYSA-N

Synonyms: (3-methylphenyl)methanol; 3-Methylbenzyl alcohol; 3-methyl-benzenemethanol; 3-methylbenzyl alcohol; m-methylbenzyl alcohol; m-tolyl carbinol; m-methyl benzyl alcohol

KEGG C07216; MetaCyc 3-METHYLBENZYL-ALCOHOL; ChEBI 27995; BiGG 3mbzalc

Formed in:
- NADH + O2 + H+ + m-Xylene => H2O + NAD + 3-methylbenzylalcohol (rxn03743, EC 1.14.15.-)
- O2 + m-Xylene + Reduced rubredoxin <=> H2O + 3-methylbenzylalcohol + Oxidized rubredoxin (rxn06924, EC 1.14.15.-)
- O2 + 2 H+ + m-Xylene + 2 Reduced-ferredoxins <=> H2O + 3-methylbenzylalcohol + 2 Oxidized-ferredoxins (rxn41439)
- O2 + 2 H+ + m-Xylene + 2 reduced [2Fe-2S]-[ferredoxin] <=> H2O + 3-methylbenzylalcohol + 2 oxidized [2Fe-2S]-[ferredoxin] (rxn53180)
Consumed in:
- NAD + 3-methylbenzylalcohol <=> NADH + H+ + m-Tolualdehyde (rxn03649, EC 1.1.1.90)